Pathway figure: Short-term heritable variation overwhelms two hundred generations of mutational variance for metabolic traits in Caenorhabditis elegans
Paper: Short-term heritable variation overwhelms two hundred generations of mutational variance for metabolic traits in Caenorhabditis elegans. Lindsay M. Johnson, et al. Evolution. ;74(11):2451-2464. PMC7710592, F1
Automatic matches of the figure's words to Homo sapiens gene names (unchecked): APRT, ADK, ADA

Caption: Adenosine metabolism pathway. Activity and concentration of enzymes Adenosine deaminase (ADA, red) and Adenosine kinase (ADK, red) were measured. We were unable to measure the concentration of APRT (pink). Metabolites in orange had concentrations quantified, those in gray were not measured.
